Curated chemical-gene interactions, Comparative Toxicogenomics Database
Organism: Homo sapiens

The compound results in increased expression of mRNA:
- FOS (PMID 10381381)
- PLAU (PMID 17571974)

The compound results in decreased expression of mRNA:
- SLC11A2, SLC40A1 (PMID 11925462)

The compound results in increased activity of mRNA:
- PLAU (PMID 17571974)

Interactions in context:
- the compound inhibits the reaction [Asbestos, Crocidolite results in increased expression of ABCB1 protein] (PMID 18385176)
- the compound inhibits the reaction [Razoxane results in increased expression of ABCB1 protein] (PMID 18385176)
- allyl sulfide inhibits the reaction [CYP2E1 protein results in increased susceptibility to [the compound co-treated with Arachidonic Acid]] (PMID 12086689)
- [Arachidonic Acid co-treated with the compound co-treated with Ethanol] results in increased expression of CYP2E1 protein (PMID 17034788)
- [[Arachidonic Acid co-treated with the compound co-treated with Ethanol] results in increased expression of CYP2E1 protein] which results in increased expression of KRT18 protein (PMID 17034788)
- [[Arachidonic Acid co-treated with the compound co-treated with Ethanol] results in increased expression of CYP2E1 protein] which results in increased expression of KRT8 protein (PMID 17034788)
- CYP2E1 protein results in increased susceptibility to [the compound co-treated with Arachidonic Acid] (PMID 12086689, 21352821)
- Ditiocarb inhibits the reaction [CYP2E1 protein results in increased susceptibility to [the compound co-treated with Arachidonic Acid]] (PMID 12086689)
- Mn(III) 5,10,15,20-tetrakis(N-methylpyridinium-2-yl)porphyrin inhibits the reaction [CYP2E1 protein results in increased susceptibility to [the compound co-treated with Arachidonic Acid]] (PMID 12086689)
- the compound inhibits the reaction [Asbestos, Crocidolite results in increased activity of HIF1A protein] (PMID 18385176)
- the compound inhibits the reaction [Razoxane results in increased activity of HIF1A protein] (PMID 18385176)
- MT3 protein results in decreased susceptibility to the compound (PMID 12383939)
- Deferoxamine inhibits the reaction [the compound results in increased activity of PLAU mRNA] (PMID 17571974)
- Deferoxamine inhibits the reaction [the compound results in increased expression of PLAU mRNA] (PMID 17571974)

Effects on cell and tissue processes:
- [the compound co-treated with Arachidonic Acid] promotes the reaction [CYP2E1 protein results in increased detection of oxidative stress], in Hep G2 Cells (PMID 21352821)

Compound: ferric nitrilotriacetate (MeSH C020326)
